Na+:H+ antiporter, NhaC family
KEGG ortholog K03315
Symbol: nhaC

[Functional classification]
KEGG Orthology (KO) > Brite Hierarchies > Protein families: signaling and cellular processes > Transporters
Transporters > Other transporters > Electrochemical potential-driven transporters

[Genes in model organisms]
Bacillus subtilis subsp. subtilis 168: nhaC, mleN

[Cross-references]
COG: COG1757
GO: 0015385
TC: 2.A.35

[References]
Pragai Z et al. Bacillus subtilis NhaC, an Na+/H+ antiporter, influences expression of the phoPR operon and production of alkaline phosphatases. J Bacteriol 183:2505-15 (2001) PMID:11274110
